CST11 (Homo sapiens): relations recorded in Comparative Toxicogenomics Database
This database curates links between chemicals and genes. Its gene-to-gene pairs are inferred by rule, often only because both genes are linked to the same chemical, so the cited papers may not show a direct effect.

CST11 is affected by CGP 52608 [PMID 28238834]; aflatoxin B1 [PMID 27153756]; benzo[a]pyrene [PMID 27901495]; valproic acid [PMID 28001369, 29154799].
CST11 is in a complex with RORA.